Regulon: rhaS regulon
Organism: Escherichia coli K-12 MG1655
Source: CoryneRegNet 7
Regulator gene: b3905, DNA-binding transcriptional activator RhaS

Activated targets (6):
- rhaT (b3907), rhamnose/lyxose:H(+) symporter: site GCCTGTTCTGGAAAGGT, experimental (RegulonDB); site GGCAATCACGGCATTAA and CCTTTCGCCTGTTGCCG, experimental (RegulonDB)
Operon starting at b3904
  - rhaA (b3903), L-rhamnose isomerase: experimental (RegulonDB)
  - rhaD (b3902), rhamnulose-1-phosphate aldolase: experimental (RegulonDB)
  - rhaB (b3904), rhamnulokinase: site GGCAACCAGGGAAAGAT and ACCTTCTCGTTACTGAC, experimental (RegulonDB)
Operon starting at b3905
  - rhaR (b3906), DNA-binding transcriptional activator RhaR: experimental (RegulonDB)
  - rhaS (b3905), DNA-binding transcriptional activator RhaS: site AACTTCGTTCTCTGGCC, experimental (RegulonDB); site CGTCGAAAATTTAAGGT and ATCTTGAAAAATCGACG, experimental (RegulonDB)
